RHEA:52068: 9-(9Z-hexadecenoyloxy)-octadecanoate + H2O = (9Z)-hexadecenoate + 9-hydroxy-octadecanoate + H(+)

Left side:
- 9-(9Z-hexadecenoyloxy)-octadecanoate [9-[(9Z)-hexadecenoyloxy]octadecanoate]: CHEBI:136309; formula C34H63O4, charge -1; SMILES CCCCCC/C=C\CCCCCCCC(=O)OC(CCCCCCCCC)CCCCCCCC(=O)[O-]
- H2O [water]: CHEBI:15377; formula H2O, charge 0; SMILES O
Right side:
- (9Z)-hexadecenoate [palmitoleate]: CHEBI:32372; formula C16H29O2, charge -1; SMILES CCCCCC/C=C\CCCCCCCC(=O)[O-]
- 9-hydroxy-octadecanoate [9-hydroxyoctadecanoate]: CHEBI:136286; formula C18H35O3, charge -1; SMILES CCCCCCCCCC(O)CCCCCCCC(=O)[O-]
- H(+) [hydron]: CHEBI:15378; formula H, charge 1; SMILES [H+]
Reaction SMILES (left to right): CCCCCC/C=C\CCCCCCCC(=O)OC(CCCCCCCCC)CCCCCCCC(=O)[O-].[H]O[H]>>CCCCCC/C=C\CCCCCCCC(=O)[O-].CCCCCCCCCC(O)CCCCCCCC(=O)[O-].[H+]
Status: approved, chemically balanced.
Gene Ontology function: GO:0120573 FAHFA hydrolase activity

Enzymes curated in Swiss-Prot (10 proteins, 5 organisms):
- Homo sapiens (Human): CEL, Bile salt-activated lipase (P19835; physiological direction left-to-right; by similarity); ADTRP, Androgen-dependent TFPI-regulating protein (Q96IZ2; physiological direction left-to-right; experimental; PMID:27018888); AIG1, Androgen-induced gene 1 protein (Q9NVV5; physiological direction left-to-right; experimental; PMID:27018888)
- Mus musculus (Mouse): Cel, Bile salt-activated lipase (Q64285; physiological direction left-to-right; experimental; PMID:27509211); Adtrp, Androgen-dependent TFPI-regulating protein (Q8C138; physiological direction left-to-right; by similarity); Aig1, Androgen-induced gene 1 protein (Q9D8B1; physiological direction left-to-right; by similarity)
- Bos taurus (Bovine): CEL, Bile salt-activated lipase (P30122; physiological direction left-to-right; by similarity)
- Mesocricetus auratus (Golden hamster): ADTRP, Androgen-dependent TFPI-regulating protein (Q60534; physiological direction left-to-right; by similarity)
- Rattus norvegicus (Rat): Cel, Bile salt-activated lipase (P07882; physiological direction left-to-right; by similarity); Adtrp, Androgen-dependent TFPI-regulating protein (Q5M828; physiological direction left-to-right; by similarity)

Literature: PMID:27018888, PMID:27509211
